MNXR134158: amine N-methyltransferase

Reaction: S-adenosyl-L-homocysteine (MNXM1102167) + H(+) (MNXM1) + imipramine (MNXM57246) = (S)-S-adenosyl-L-methionine (MNXM1363766) + desipramine (MNXM94801)
Mass and charge balanced.
Compounds:
- S-adenosyl-L-homocysteine (MNXM1102167; chebi:57856), C14H20N6O5S, charge 0, SMILES NC1=NC=NC2=C1N=CN2[C@@H]1O[C@H](CSCC[C@H]([NH3+])C(=O)[O-])[C@@H](O)[C@H]1O
- H(+) (MNXM1; mnx:PROTON), H, charge 1, SMILES [H+]
- imipramine (MNXM57246; chebi:47499), C19H24N2, charge 0, SMILES CN(C)CCCN1C2=C(C=CC=C2)CCC2=C1C=CC=C2
- (S)-S-adenosyl-L-methionine (MNXM1363766; chebi:142094), C15H23N6O5S, charge 1, SMILES C[S@@+](CC[C@H]([NH3+])C(=O)[O-])C[C@H]1O[C@@H](N2C=NC3=C2N=CN=C3N)[C@H](O)[C@@H]1O
- desipramine (MNXM94801; chebi:47781), C18H22N2, charge 0, SMILES CNCCCN1C2=C(C=CC=C2)CCC2=C1C=CC=C2
EC numbers: 2.1.1.49 (amine N-methyltransferase)

The same reaction in each source database:
- SABIO-RK 9973: S-Adenosyl-L-methionine + Desipramine = S-Adenosyl-L-homocysteine + Imipramine
